Keap1/Nrf2 pathway in the frontiers of cancer and non-cancer cell metabolism
Keap1/Nrf2 pathway in the frontiers of cancer and non-cancer cell metabolism. Dionysios V. Chartoumpekis, et al. Biochem Soc Trans. 2015 Aug 1;43(4):639-644. PMC4613493, F2

Nrf2 induces genes that encode enzymes of the PPP and other NADPH generating enzymes (Me1). Pparγ induction by Nrf2 can potentially lead indirectly to elevated Srebp-1c expression and increased lipogenesis. On the other hand, activation of Nrf2 pathway leads to reduced expression of the lipogenic enzymes Acl, Acc and Fasn. The molecular mechanisms of this repressed expression are not fully known yet. Abbreviations: ACL, ATP citrate lyase; MDH1, malate dehydrogenase 1. → Denotes induction; ┤ Denotes repression.

Text mining of the figure suggests these Homo sapiens genes: MDH1, ME1, FASN
